One subsystem of iNRG857_1313, a genome-scale metabolic model of Escherichia coli O83:H1 str. NRG 857C: 1 reaction.

1. Urocanase, EC 4.2.1.49
   H2O + Urocanate -> 4-Imidazolone-5-propanoate  (cytosol)
   Rhea 13103, 13101; KEGG R02914; MetaNetX MNXR105150 Closed in the default model.

Subsystem: Histidine metabolism